HG-10-102-01
Homo sapiens, Comparative Toxicogenomics Database, MeSH C000622719

Effects on cell and tissue processes:
- HG-10-102-01 affects the reaction [Rotenone affects cellular metabolic process], in Neurons, Cell Line, Tumor (PMID 31814881)
